# ArgP DNA-binding transcriptional activator (HTH-type transcriptional regulator ArgP, argP, UniProt P0A8S1)

Organism: Escherichia coli K-12
Copies in the complex: 2

## Function
Controls the transcription of genes involved in arginine and lysine metabolism. Activates transcription of several genes, including argO, lysP, lysC, asd, dapB, dapD, lysA, gdhA and argK. Acts by binding directly to their promoter or control region (PubMed:10600368, PubMed:15150242, PubMed:17504942, PubMed:21441513, PubMed:21890697). ArgP dimer by itself is able to bind the argO promoter-operator region to form a binary complex, but the formation of a ternary complex with RNA polymerase is greatly stimulated only in presence of a coeffector. Both arginine and lysine are coeffectors at the argO promoter, but only arginine is competent to activate transcription. Lysine has repressive effects (PubMed:15150242, PubMed:17504942). ArgP also mediates lysine repression of dapB, and gdhA in vivo, but via an alternative mechanism: ArgP binding is directly reduced upon the addition of lysine (PubMed:21890697). Binds in vitro to the promoter region of dnaA and to the upstream region of the nrd promoter, but these genes are probably not regulated by ArgP in vivo (PubMed:9254708, PubMed:9819053, PubMed:21890697). In vitro, binds also to the three 13-mers located in the origin region (oriC) and blocks the initiation of replication (PubMed:1733927).

## Reactions it takes part in
2 argP => ArgP DNA-binding transcriptional activator